TXNL4A: pathway-derived functional interactions
Reactome functional interaction network. Organism: Homo sapiens.

TXNL4A acts on [catalysis, same complex, shared input] ACIN1, AQR, BCAS2, BUD13, BUD31, CDC5L, CRNKL1, CTNNBL1, CWC15, CWC22, CWC27, DHX16, EIF4A3, GPKOW, HSPA8, ISY1, MFAP1, PLRG1, PNN, PPIE, PPIL1, PRCC, PRPF19, PRPF38A, RBM22, RBMX2, RNPS1, SAP18, SNIP1, SNW1, UBL5, WBP4, XAB2, ZMAT2.
TXNL4A acts on [catalysis, shared input] CCDC12, PPIL2, PPIL3, RNF113A, ZNF830.
TXNL4A acts on and is acted on by [catalysis, same complex, shared input] PQBP1, WBP11.
TXNL4A is functionally linked, without direction, to [same complex, shared input] ALYREF, CCAR1, CDC40, CHERP, DDX39B, DDX42, DDX46, DDX5, DHX15, DHX9, DNAJC8, FUS, GTF2F1, GTF2F2, HNRNPA1, HNRNPA2B1, HNRNPA3, HNRNPC, HNRNPD, HNRNPF, HNRNPH1, HNRNPH2, HNRNPK, HNRNPL, HNRNPM, HNRNPR, HNRNPU, IK, MTREX, NCBP1, NCBP2, PCBP1, PCBP2, PDCD7, PHF5A, POLR2A, POLR2B, POLR2C, POLR2D, POLR2E, POLR2F, POLR2G, POLR2H, POLR2I, POLR2J, POLR2K, POLR2L, PRP4K, PRPF40A, PTBP1, PUF60, RBM10, RBM17, RBM25, RBM39, RBM5, RBMX, RNPC3, SF3A1, SF3A2, SF3A3, SF3B1, SF3B2, SF3B3, SF3B4, SF3B5, SF3B6, SMNDC1, SMU1, SNRNP25, SNRNP35, SNRNP48, SNRNP70, SNRPA, SNRPA1, SNRPB, SNRPB2, SNRPC, SNRPD1, SNRPD2, SNRPD3, SNRPE, SNRPF, SNRPG, SNRPN, SRRM1, SRRM2, SRRT, SRSF1, SRSF10, SRSF11, SRSF12, SRSF2, SRSF3, SRSF4, SRSF5, SRSF6, SRSF7, SRSF8, SRSF9, SUGP1, TCERG1, TRA2B, U2AF1, U2AF1L4, U2AF2, U2SURP, YBX1, ZCRB1, ZMAT5, ZRSR2.
TXNL4A is functionally linked, without direction, to [same complex] CD2BP2, CLP1, CPSF1, CPSF2, CPSF3, CPSF4, CPSF6, CPSF7, CSTF1, CSTF2, CSTF2T, CSTF3, CWC25, DDX23, DHX38, EFTUD2, ELAVL1, ELAVL2, FIP1L1, HNRNPA0, HNRNPUL1, LSM2, LSM3, LSM4, LSM5, LSM6, LSM7, LSM8, NUDT21, PABPN1, PAPOLA, PCF11, PPIH, PRPF3, PRPF31, PRPF4, PRPF6, PRPF8, RBM42, SART1, SNRNP200, SNRNP27, SNRNP40, SNU13, SYMPK, USP39, WDR33.
TXNL4A is functionally linked, without direction, to [shared input] HTATSF1, PPP1R8.